Nuclear factor-E2-related factor-2 (NRF2) pathway exerts antifibrotic effects
Molecular Mechanisms That Link Oxidative Stress, Inflammation, and Fibrosis in the Liver. Erika Ramos-Tovar, et al. Antioxidants (Basel). 2020 Dec;9(12):1279. PMC7765317, Figure 2

The nuclear factor-E2-related factor-2 (NRF2) pathway exerts antifibrotic effects. Reactive oxygen species (ROS), including hydrogen peroxide (H2O2), superoxide anion (O2●−), hydroxyl radical (●OH), alkoxyl radical (RO●), peroxyl radical (ROO●), and singlet oxygen (1O2), can activate hepatic stellate cells (HSCs) directly or by triggering inflammation or programmed cell death (PCD). In turn, activated HSCs produce large amounts of extracellular matrix (ECM) proteins that are conducive to fibrosis. Cells can regulate ROS by inducing the endogenous NRF2 antioxidant system. Inactive NRF2 is bound to the primary oxidative-stress-sensor and cytoskeleton-binding protein Kelch-like erythroid cap-n-collar (CNC) homolog-associated protein 1 (KEAP1) in the cytoplasm. Activated NRF2 is liberated from KEAP1; in turn, free NRF2 translocates to the nucleus and dimerizes with one of the small Maf (sMaf) proteins and binds to the antioxidant response element (ARE), upregulating antioxidant genes, including superoxide dismutase (SOD), catalase (CAT), glutathione peroxidase (GPx), reduced glutathione (GSH), heme oxygenase-1 (HO-1), NAD(P)H dehydrogenase (quinone 1) (NQO-1), and glutamate-cysteine ligase catalytic subunit (GCLC), which are effective in decreasing ROS; therefore, the NRF2 signaling pathway exerts an indirect antifibrotic effect.

Automatic matches of the figure's words to Homo sapiens gene names (unchecked): CAT, NQO1, GCLC
